Protoporphyrin-IX biosynthesis in Staphylococcus aureus

Class: Porphyrin-containing compound metabolism

Sub-pathway: 5-aminolevulinate from L-glutamyl-tRNA(Glu)
Step 2 of 2: Glutamate-1-semialdehyde 2,1-aminomutase 1, gene hemL1, UniProt P0C1P8, EC 5.4.3.8
  (S)-4-amino-5-oxopentanoate = 5-aminolevulinate [RHEA:14265]
  Cofactors: pyridoxal 5'-phosphate
  Location: Cytoplasm

Sub-pathway: coproporphyrinogen-III from 5-aminolevulinate
Step 1 of 4: Delta-aminolevulinic acid dehydratase, gene hemB, UniProt P0C1R9, EC 4.2.1.24
  2 5-aminolevulinate = porphobilinogen + 2 H2O + H(+) [RHEA:24064]
  Cofactors: Zn(2+)
  Function: Catalyzes an early step in the biosynthesis of tetrapyrroles. Binds two molecules of 5-aminolevulinate per subunit, each at a distinct site, and catalyzes their condensation to form porphobilinogen (By similarity).
